# LAMININ signalling
Organism: Homo sapiens
Source: CellChatDB v2

Ligand -> receptor pairs (+ joins subunits):
1. LAMA1 -> ITGA1+ITGB1 (ecm-receptor; KEGG: hsa04512)
2. LAMA2 -> ITGA1+ITGB1 (ecm-receptor; KEGG: hsa04512)
3. LAMA3 -> ITGA1+ITGB1 (ecm-receptor; KEGG: hsa04512)
4. LAMA4 -> ITGA1+ITGB1 (ecm-receptor; KEGG: hsa04512)
5. LAMA5 -> ITGA1+ITGB1 (ecm-receptor; KEGG: hsa04512)
6. LAMB1 -> ITGA1+ITGB1 (ecm-receptor; KEGG: hsa04512)
7. LAMB2 -> ITGA1+ITGB1 (ecm-receptor; KEGG: hsa04512)
8. LAMB3 -> ITGA1+ITGB1 (ecm-receptor; KEGG: hsa04512)
9. LAMC1 -> ITGA1+ITGB1 (ecm-receptor; KEGG: hsa04512)
10. LAMC2 -> ITGA1+ITGB1 (ecm-receptor; KEGG: hsa04512)
11. LAMC3 -> ITGA1+ITGB1 (ecm-receptor; KEGG: hsa04512)
12. LAMA1 -> ITGA2+ITGB1 (ecm-receptor; KEGG: hsa04512)
13. LAMA2 -> ITGA2+ITGB1 (ecm-receptor; KEGG: hsa04512)
14. LAMA3 -> ITGA2+ITGB1 (ecm-receptor; KEGG: hsa04512)
15. LAMA4 -> ITGA2+ITGB1 (ecm-receptor; KEGG: hsa04512)
16. LAMA5 -> ITGA2+ITGB1 (ecm-receptor; KEGG: hsa04512)
17. LAMB1 -> ITGA2+ITGB1 (ecm-receptor; KEGG: hsa04512)
18. LAMB2 -> ITGA2+ITGB1 (ecm-receptor; KEGG: hsa04512)
19. LAMB3 -> ITGA2+ITGB1 (ecm-receptor; KEGG: hsa04512)
20. LAMC1 -> ITGA2+ITGB1 (ecm-receptor; KEGG: hsa04512)
21. LAMC2 -> ITGA2+ITGB1 (ecm-receptor; KEGG: hsa04512)
22. LAMC3 -> ITGA2+ITGB1 (ecm-receptor; KEGG: hsa04512)
23. LAMA1 -> ITGA3+ITGB1 (ecm-receptor; KEGG: hsa04512)
24. LAMA2 -> ITGA3+ITGB1 (ecm-receptor; KEGG: hsa04512)
25. LAMA3 -> ITGA3+ITGB1 (ecm-receptor; KEGG: hsa04512)
26. LAMA4 -> ITGA3+ITGB1 (ecm-receptor; KEGG: hsa04512)
27. LAMA5 -> ITGA3+ITGB1 (ecm-receptor; KEGG: hsa04512)
28. LAMB1 -> ITGA3+ITGB1 (ecm-receptor; KEGG: hsa04512)
29. LAMB2 -> ITGA3+ITGB1 (ecm-receptor; KEGG: hsa04512)
30. LAMB3 -> ITGA3+ITGB1 (ecm-receptor; KEGG: hsa04512)
31. LAMC1 -> ITGA3+ITGB1 (ecm-receptor; KEGG: hsa04512)
32. LAMC2 -> ITGA3+ITGB1 (ecm-receptor; KEGG: hsa04512)
33. LAMC3 -> ITGA3+ITGB1 (ecm-receptor; KEGG: hsa04512)
34. LAMA1 -> ITGA6+ITGB1 (ecm-receptor; KEGG: hsa04512)
35. LAMA2 -> ITGA6+ITGB1 (ecm-receptor; KEGG: hsa04512)
36. LAMA3 -> ITGA6+ITGB1 (ecm-receptor; KEGG: hsa04512)
37. LAMA4 -> ITGA6+ITGB1 (ecm-receptor; KEGG: hsa04512)
38. LAMA5 -> ITGA6+ITGB1 (ecm-receptor; KEGG: hsa04512)
39. LAMB1 -> ITGA6+ITGB1 (ecm-receptor; KEGG: hsa04512)
40. LAMB2 -> ITGA6+ITGB1 (ecm-receptor; KEGG: hsa04512)
41. LAMB3 -> ITGA6+ITGB1 (ecm-receptor; KEGG: hsa04512)
42. LAMC1 -> ITGA6+ITGB1 (ecm-receptor; KEGG: hsa04512)
43. LAMC2 -> ITGA6+ITGB1 (ecm-receptor; KEGG: hsa04512)
44. LAMC3 -> ITGA6+ITGB1 (ecm-receptor; KEGG: hsa04512)
45. LAMA1 -> ITGA7+ITGB1 (ecm-receptor; KEGG: hsa04512)
46. LAMA2 -> ITGA7+ITGB1 (ecm-receptor; KEGG: hsa04512)
47. LAMA3 -> ITGA7+ITGB1 (ecm-receptor; KEGG: hsa04512)
48. LAMA4 -> ITGA7+ITGB1 (ecm-receptor; KEGG: hsa04512)
49. LAMA5 -> ITGA7+ITGB1 (ecm-receptor; KEGG: hsa04512)
50. LAMB1 -> ITGA7+ITGB1 (ecm-receptor; KEGG: hsa04512)
51. LAMB2 -> ITGA7+ITGB1 (ecm-receptor; KEGG: hsa04512)
52. LAMB3 -> ITGA7+ITGB1 (ecm-receptor; KEGG: hsa04512)
53. LAMC1 -> ITGA7+ITGB1 (ecm-receptor; KEGG: hsa04512)
54. LAMC2 -> ITGA7+ITGB1 (ecm-receptor; KEGG: hsa04512)
55. LAMC3 -> ITGA7+ITGB1 (ecm-receptor; KEGG: hsa04512)
56. LAMA1 -> ITGA9+ITGB1 (ecm-receptor; KEGG: hsa04512)
57. LAMA2 -> ITGA9+ITGB1 (ecm-receptor; KEGG: hsa04512)
58. LAMA3 -> ITGA9+ITGB1 (ecm-receptor; KEGG: hsa04512)
59. LAMA4 -> ITGA9+ITGB1 (ecm-receptor; KEGG: hsa04512)
60. LAMA5 -> ITGA9+ITGB1 (ecm-receptor; KEGG: hsa04512)
61. LAMB1 -> ITGA9+ITGB1 (ecm-receptor; KEGG: hsa04512)
62. LAMB2 -> ITGA9+ITGB1 (ecm-receptor; KEGG: hsa04512)
63. LAMB3 -> ITGA9+ITGB1 (ecm-receptor; KEGG: hsa04512)
64. LAMC1 -> ITGA9+ITGB1 (ecm-receptor; KEGG: hsa04512)
65. LAMC2 -> ITGA9+ITGB1 (ecm-receptor; KEGG: hsa04512)
66. LAMC3 -> ITGA9+ITGB1 (ecm-receptor; KEGG: hsa04512)
67. LAMA1 -> ITGAV+ITGB8 (ecm-receptor; KEGG: hsa04512)
68. LAMA2 -> ITGAV+ITGB8 (ecm-receptor; KEGG: hsa04512)
69. LAMA3 -> ITGAV+ITGB8 (ecm-receptor; KEGG: hsa04512)
70. LAMA4 -> ITGAV+ITGB8 (ecm-receptor; KEGG: hsa04512)
71. LAMA5 -> ITGAV+ITGB8 (ecm-receptor; KEGG: hsa04512)
72. LAMB1 -> ITGAV+ITGB8 (ecm-receptor; KEGG: hsa04512)
73. LAMB2 -> ITGAV+ITGB8 (ecm-receptor; KEGG: hsa04512)
74. LAMB3 -> ITGAV+ITGB8 (ecm-receptor; KEGG: hsa04512)
75. LAMC1 -> ITGAV+ITGB8 (ecm-receptor; KEGG: hsa04512)
76. LAMC2 -> ITGAV+ITGB8 (ecm-receptor; KEGG: hsa04512)
77. LAMC3 -> ITGAV+ITGB8 (ecm-receptor; KEGG: hsa04512)
78. LAMA1 -> ITGA6+ITGB4 (ecm-receptor; KEGG: hsa04512)
79. LAMA2 -> ITGA6+ITGB4 (ecm-receptor; KEGG: hsa04512)
80. LAMA3 -> ITGA6+ITGB4 (ecm-receptor; KEGG: hsa04512)
81. LAMA4 -> ITGA6+ITGB4 (ecm-receptor; KEGG: hsa04512)
82. LAMA5 -> ITGA6+ITGB4 (ecm-receptor; KEGG: hsa04512)
83. LAMB1 -> ITGA6+ITGB4 (ecm-receptor; KEGG: hsa04512)
84. LAMB2 -> ITGA6+ITGB4 (ecm-receptor; KEGG: hsa04512)
85. LAMB3 -> ITGA6+ITGB4 (ecm-receptor; KEGG: hsa04512)
86. LAMC1 -> ITGA6+ITGB4 (ecm-receptor; KEGG: hsa04512)
87. LAMC2 -> ITGA6+ITGB4 (ecm-receptor; KEGG: hsa04512)
88. LAMC3 -> ITGA6+ITGB4 (ecm-receptor; KEGG: hsa04512)
89. LAMA1 -> CD44 (ecm-receptor; KEGG: hsa04512)
90. LAMA2 -> CD44 (ecm-receptor; KEGG: hsa04512)
91. LAMA3 -> CD44 (ecm-receptor; KEGG: hsa04512)
92. LAMA4 -> CD44 (ecm-receptor; KEGG: hsa04512)
93. LAMA5 -> CD44 (ecm-receptor; KEGG: hsa04512)
94. LAMB1 -> CD44 (ecm-receptor; KEGG: hsa04512)
95. LAMB2 -> CD44 (ecm-receptor; KEGG: hsa04512)
96. LAMB3 -> CD44 (ecm-receptor; KEGG: hsa04512)
97. LAMC1 -> CD44 (ecm-receptor; KEGG: hsa04512)
98. LAMC2 -> CD44 (ecm-receptor; KEGG: hsa04512)
99. LAMC3 -> CD44 (ecm-receptor; KEGG: hsa04512)
100. LAMA1 -> SV2A (ecm-receptor; KEGG: hsa04512)
101. LAMA2 -> SV2A (ecm-receptor; KEGG: hsa04512)
102. LAMA3 -> SV2A (ecm-receptor; KEGG: hsa04512)
103. LAMA4 -> SV2A (ecm-receptor; KEGG: hsa04512)
104. LAMA5 -> SV2A (ecm-receptor; KEGG: hsa04512)
105. LAMB1 -> SV2A (ecm-receptor; KEGG: hsa04512)
106. LAMB2 -> SV2A (ecm-receptor; KEGG: hsa04512)
107. LAMB3 -> SV2A (ecm-receptor; KEGG: hsa04512)
108. LAMC1 -> SV2A (ecm-receptor; KEGG: hsa04512)
109. LAMC2 -> SV2A (ecm-receptor; KEGG: hsa04512)
110. LAMC3 -> SV2A (ecm-receptor; KEGG: hsa04512)
111. LAMA1 -> SV2B (ecm-receptor; KEGG: hsa04512)
112. LAMA2 -> SV2B (ecm-receptor; KEGG: hsa04512)
113. LAMA3 -> SV2B (ecm-receptor; KEGG: hsa04512)
114. LAMA4 -> SV2B (ecm-receptor; KEGG: hsa04512)
115. LAMA5 -> SV2B (ecm-receptor; KEGG: hsa04512)
116. LAMB1 -> SV2B (ecm-receptor; KEGG: hsa04512)
117. LAMB2 -> SV2B (ecm-receptor; KEGG: hsa04512)
118. LAMB3 -> SV2B (ecm-receptor; KEGG: hsa04512)
119. LAMC1 -> SV2B (ecm-receptor; KEGG: hsa04512)
120. LAMC2 -> SV2B (ecm-receptor; KEGG: hsa04512)
121. LAMC3 -> SV2B (ecm-receptor; KEGG: hsa04512)
122. LAMA1 -> SV2C (ecm-receptor; KEGG: hsa04512)
123. LAMA2 -> SV2C (ecm-receptor; KEGG: hsa04512)
124. LAMA3 -> SV2C (ecm-receptor; KEGG: hsa04512)
125. LAMA4 -> SV2C (ecm-receptor; KEGG: hsa04512)
126. LAMA5 -> SV2C (ecm-receptor; KEGG: hsa04512)
127. LAMB1 -> SV2C (ecm-receptor; KEGG: hsa04512)
128. LAMB2 -> SV2C (ecm-receptor; KEGG: hsa04512)
129. LAMB3 -> SV2C (ecm-receptor; KEGG: hsa04512)
130. LAMC1 -> SV2C (ecm-receptor; KEGG: hsa04512)
131. LAMC2 -> SV2C (ecm-receptor; KEGG: hsa04512)
132. LAMC3 -> SV2C (ecm-receptor; KEGG: hsa04512)
133. LAMA1 -> DAG1 (ecm-receptor; KEGG: hsa04512)
134. LAMA2 -> DAG1 (ecm-receptor; KEGG: hsa04512)
135. LAMA3 -> DAG1 (ecm-receptor; KEGG: hsa04512)
136. LAMA4 -> DAG1 (ecm-receptor; KEGG: hsa04512)
137. LAMA5 -> DAG1 (ecm-receptor; KEGG: hsa04512)
138. LAMB1 -> DAG1 (ecm-receptor; KEGG: hsa04512)
139. LAMB2 -> DAG1 (ecm-receptor; KEGG: hsa04512)
140. LAMB3 -> DAG1 (ecm-receptor; KEGG: hsa04512)
141. LAMC1 -> DAG1 (ecm-receptor; KEGG: hsa04512)
142. LAMC2 -> DAG1 (ecm-receptor; KEGG: hsa04512)
143. LAMC3 -> DAG1 (ecm-receptor; KEGG: hsa04512)

Ligand-side genes: LAMA1 (Laminin subunit alpha-1); LAMA2 (Laminin subunit alpha-2); LAMA3 (Laminin subunit alpha-3); LAMA4 (Laminin subunit alpha-4); LAMA5 (Laminin subunit alpha-5); LAMB1 (Laminin subunit beta-1); LAMB2 (Laminin subunit beta-2); LAMB3 (Laminin subunit beta-3); LAMC1 (Laminin subunit gamma-1); LAMC2 (Laminin subunit gamma-2); LAMC3 (Laminin subunit gamma-3)
Receptor genes: CD44 (CD44 antigen); DAG1 (Dystroglycan 1); ITGA1 (Integrin alpha-1); ITGA2 (Integrin alpha-2); ITGA3 (Integrin alpha-3); ITGA6 (Integrin alpha-6); ITGA7 (Integrin alpha-7); ITGA9 (Integrin alpha-9); ITGAV (Integrin alpha-V); ITGB1 (Integrin beta-1); ITGB4 (Integrin beta-4); ITGB8 (Integrin beta-8); SV2A (Synaptic vesicle glycoprotein 2A); SV2B (Synaptic vesicle glycoprotein 2B); SV2C (Synaptic vesicle glycoprotein 2C)